BANK1
Organism: Homo sapiens
Identifier: Q8NDB2
Protein name: B-cell scaffold protein with ankyrin repeats

Regulation collected from pathway and interaction resources:
BLK (Tyrosine-protein kinase Blk) acts on BANK1 [KEGG, RLIMS-P; PMID 23555801]
LYN (Tyrosine-protein kinase Lyn) activates BANK1 [HPRD, KEGG, PhosphoPoint, SPIKE, Wang; PMID 11782428]
AR (Androgen receptor) regulates transcription of BANK1 [HTRIdb; PMID 20610535]
FOXP3 (Forkhead box protein P3) regulates transcription of BANK1 [HTRIdb; PMID 20554955]
Binding partners, no direction known: ITPR2 [HPRD, NetPath, SPIKE, Wang; PMID 11782428]

Intercellular roles and location: intracellular
NetPath pathways: B cell receptor (BCR)